Myosin Phosphatase Modulates the Cardiac Cell Fate by Regulating the Subcellular Localization of Nkx2.5 in a Wnt/ROCK-dependent Pathway
Myosin Phosphatase Modulates the Cardiac Cell Fate by Regulating the Subcellular Localization of Nkx2.5 in a Wnt/ROCK-dependent Pathway. Tammy Ryan, et al. Circ Res. ;112(2):257-266. PMC3549040, F8

Under cardiomyogenic conditions, Nkx2.5 resides in the nucleus and activates cardiac gene expression. In response to Wnt3a signalling, Mypt1 is phosphorylated at Thr853 by ROCK, causing MP to translocate into the nucleus, where it can engage Nkx2.5 and form a complex, which is then exported from the nucleus in a Crm1-dependent pathway.

Text mining of the figure suggests these Homo sapiens genes: WNT3A, DKK1, ROCK1, ROCK2, ATP8A2, WDTC1, PPP1R12A, PPP1CB, NKX2-5, XPO1
